INPP4A (inositol polyphosphate-4-phosphatase, type I, 107kDa)
Signalling relations curated in SPIKE. Organism: Homo sapiens.

Interacts with: CAPN1 (IP) [PMID 16189514]; SMAD1 (IP) [PMID 15231748, 16189514]